P4/MPA to nuclear-initiated progesterone signaling pathway
KEGG network element N01363, Homo sapiens
Type: Env factor

[Definition]
(P4,MPA) -> PGR => (WNT1,NOTCH2,JAG1)

[Steps]
1) (P4,MPA) (Progesterone, Medroxyprogesterone acetate) activates PGR.
2) PGR induces expression of (WNT1,NOTCH2,JAG1).

[Perturbants]
* C00410 (P4)  Progesterone
* C08150 (MPA)  Medroxyprogesterone acetate

[Genes]
* PGR; progesterone receptor (GeneID 5241)
* WNT1; Wnt family member 1 (GeneID 7471)
* NOTCH2; notch receptor 2 (GeneID 4853)
* JAG1; jagged canonical Notch ligand 1 (GeneID 182)

[Network maps]
* Nuclear receptor signaling (cancer) (nt06227)

[Pathways]
* Chemical carcinogenesis - receptor activation (hsa05207)

[Diseases]
* Breast cancer (H00031)

[References]
* Pedroza DA et al. Classical and Non-Classical Progesterone Signaling in Breast Cancers. Cancers (Basel) 12:2440 (2020) doi:10.3390/cancers12092440
* Finlay-Schultz J and Sartorius CA. Steroid hormones, steroid receptors, and breast cancer stem cells. J Mammary Gland Biol Neoplasia 20:39-50 (2015) doi:10.1007/s10911-015-9340-5
* Chen B et al. Involvement of the Estrogen and Progesterone Axis in Cancer Stemness: Elucidating Molecular Mechanisms and Clinical Significance. Front Oncol 10:1657 (2020) doi:10.3389/fonc.2020.01657
* Asi N et al. Progesterone vs. synthetic progestins and the risk of breast cancer: a systematic review and meta-analysis. Syst Rev 5:121 (2016) doi:10.1186/s13643-016-0294-5
